BioModels MODEL3632127506: Jablonsky2008_kinetic_model_of_dimeric_PSII (part 10 of 15)

Publication: PMID 18845578

This is a kinetic model of the dimeric photosystem II (PSII).
The model has partially based on the earlier model used for simulation of the flash-induced period-four damped oscillation of oxygen evolution and chlorophyll fluorescence (Jablonsky J and Lazar D (2008) Biophys J, 94: 2725-2736 pubmedID: 18178650 ). For short description of reactions and initial concentrations, see the notes in the model file. For explanation of the value of the rate constants, see: Lazar D (2003) J. theor. Biol. 220:469-503 pubmedID: 12623282 ; Jablonsky J and Lazar D, 2008 Biophys J, 94: 2725-2736 pubmedID: 18178650 and Jablonsky, Susila and Lazar, 2008, DOI: 10.1093/bioinformatics/btn530 pubmedID: 18845578 ).
In this model the hypothetic cooperation in the water splitting is considered as the cross-backward-oxidation of the P680 (in the PSII which is already in the S2-state) by [YZoxS1] (in the PSII in which the S1-S2 transition is not finished). The cooperation (between compartment1 = 1st PSII and compartment2 = 2nd PSII) is the best explanation of the second turnover of PSII induced by short flashes which is available now. We concluded that the double turnover of the PSII induced by short flashes is caused either by the cooperation in the water splitting or our knowledge of the main pathway of the electron transport through the PSII is incomplete and besides D1-Y161, other cofactor which enables oxidation of the special chlorophyll pair (P680), e.g., L-Y34, must be considered.
The oxygen signal in the model is defined as a maximum of the sum of concentrations of the model forms in the iS3Yp-state (handled in MATLAB). This version of model cannot be used for simulation of the chlorophyll fluorescence because for simplicity the reactions behind the loss of excited state are not considered.
The meaning of the particular letters in the model is as follows: P – P680 (special chlorophyll pair), H – pheophytin, A – QA (the first quinone electron acceptor), B – QB (the second quinone electron acceptor), PQ – oxidized plastoquinone molecules in the PQ pool, PQH – reduced and protonated PQ molecules in the PQ pool, Y/Yp – reduced/oxidized state of tyrosine 161-D1, YD/YDox – reduced/oxidized state of tyrosine 160-D2, Sn (n = 0, 1, 2, 3) – the S-states of oxygen evolving complex (OEC), iSn (n = 0, 1, 2, 3) – the intermediate S-states of OEC.
All reactions describing electron transport through PSII entered into the model are assumed to be first order reactions with respect to one reactant and are defined as mass action reactions. Cooperation between photosystem II within dimer in the water splitting is described by the second order kinetics. This approach shows that the second order kinetics used for description of oxidation of the tyrosine D1-Y161 in the multi-units PSII model can be in this case justified.
two compartments => two photosystems II connected by cooperation in the water splitting
initial conditions:
S1=100%,
YDox=89%
PHABm = 0.25
PHAB = 0.75
list of reactions (compartments 1 and 2):
R1-R144 ... excitation
R145- R180... charge separation_open
R181- R216... charge separation_closed
R217-R324 ... charge stabilisation
R325-R360 ... recombination PpHm (P680+pheophytin-)
R361-R396... recombination PpAm (P680+QA-)
R397-R399 ... recombination S2Am (S2-state of OEC and QA-)
R400-R471 ... electron transfer from QA to QB
R472-R543 ... electron transfer from QA to QB-
R544-R687 ... exchange of double reduced QB by free plastoquinone molecule from the PQ pool
R688 ... Ox/red PQ and PQH
R689-R700 ... reduction of Pp by Yz in S0
R701-R712 ... reduction of Pp by Yz in S1
R713-R724 ... reduction of Pp by Yz in S2
R725-R736 ... reduction of Pp by Yz in S3
R737-R784 ... formation of the intermediated S-states iS0,1,2, 3
R785-R832 ... electron donation from OEC to YZox during the S0->S1, S1->S2, S2->S3, S3->S0 transitions (Kok cycle)
R833-R850 ... YD oxidation by S3/S2 state of OEC; YDox reduction by S0 state of OEC
R1701-R1750 ... cooperation between 1st and 2nd PSII

1002. R152_1_2: S2YpPeHAB_1_2 [compartment_1_2] <=> S2YpPpHmAB_1_2 [compartment_1_2]
   rate = k1_1002 * S2YpPeHAB_1_2 - k2_1002 * S2YpPpHmAB_1_2
   with k1_1002 = 3e+09, k2_1002 = 3e+08
1003. R153_1_2: iS2YpPeHAB_1_2 [compartment_1_2] <=> iS2YpPpHmAB_1_2 [compartment_1_2]
   rate = k1_1003 * iS2YpPeHAB_1_2 - k2_1003 * iS2YpPpHmAB_1_2
   with k1_1003 = 3e+09, k2_1003 = 3e+08
1004. R154_1_2: S3YPeHAB_1_2 [compartment_1_2] <=> S3YPpHmAB_1_2 [compartment_1_2]
   rate = k1_1004 * S3YPeHAB_1_2 - k2_1004 * S3YPpHmAB_1_2
   with k1_1004 = 3e+09, k2_1004 = 3e+08
1005. R155_1_2: S3YpPeHAB_1_2 [compartment_1_2] <=> S3YpPpHmAB_1_2 [compartment_1_2]
   rate = k1_1005 * S3YpPeHAB_1_2 - k2_1005 * S3YpPpHmAB_1_2
   with k1_1005 = 3e+09, k2_1005 = 3e+08
1006. R156_1_2: iS3YpPeHAB_1_2 [compartment_1_2] <=> iS3YpPpHmAB_1_2 [compartment_1_2]
   rate = k1_1006 * iS3YpPeHAB_1_2 - k2_1006 * iS3YpPpHmAB_1_2
   with k1_1006 = 3e+09, k2_1006 = 3e+08
1007. R157_1_2: S0YPeHABm_1_2 [compartment_1_2] <=> S0YPpHmABm_1_2 [compartment_1_2]
   rate = k1_1007 * S0YPeHABm_1_2 - k2_1007 * S0YPpHmABm_1_2
   with k1_1007 = 3e+09, k2_1007 = 3e+08
1008. R158_1_2: S0YpPeHABm_1_2 [compartment_1_2] <=> S0YpPpHmABm_1_2 [compartment_1_2]
   rate = k1_1008 * S0YpPeHABm_1_2 - k2_1008 * S0YpPpHmABm_1_2
   with k1_1008 = 3e+09, k2_1008 = 3e+08
1009. R159_1_2: iS0YpPeHABm_1_2 [compartment_1_2] <=> iS0YpPpHmABm_1_2 [compartment_1_2]
   rate = k1_1009 * iS0YpPeHABm_1_2 - k2_1009 * iS0YpPpHmABm_1_2
   with k1_1009 = 3e+09, k2_1009 = 3e+08
1010. R160_1_2: S1YPeHABm_1_2 [compartment_1_2] <=> S1YPpHmABm_1_2 [compartment_1_2]
   rate = k1_1010 * S1YPeHABm_1_2 - k2_1010 * S1YPpHmABm_1_2
   with k1_1010 = 3e+09, k2_1010 = 3e+08
1011. R161_1_2: S1YpPeHABm_1_2 [compartment_1_2] <=> S1YpPpHmABm_1_2 [compartment_1_2]
   rate = k1_1011 * S1YpPeHABm_1_2 - k2_1011 * S1YpPpHmABm_1_2
   with k1_1011 = 3e+09, k2_1011 = 3e+08
1012. R162_1_2: iS1YpPeHABm_1_2 [compartment_1_2] <=> iS1YpPpHmABm_1_2 [compartment_1_2]
   rate = k1_1012 * iS1YpPeHABm_1_2 - k2_1012 * iS1YpPpHmABm_1_2
   with k1_1012 = 3e+09, k2_1012 = 3e+08
1013. R163_1_2: S2YPeHABm_1_2 [compartment_1_2] <=> S2YPpHmABm_1_2 [compartment_1_2]
   rate = k1_1013 * S2YPeHABm_1_2 - k2_1013 * S2YPpHmABm_1_2
   with k1_1013 = 3e+09, k2_1013 = 3e+08
1014. R164_1_2: S2YpPeHABm_1_2 [compartment_1_2] <=> S2YpPpHmABm_1_2 [compartment_1_2]
   rate = k1_1014 * S2YpPeHABm_1_2 - k2_1014 * S2YpPpHmABm_1_2
   with k1_1014 = 3e+09, k2_1014 = 3e+08
1015. R165_1_2: iS2YpPeHABm_1_2 [compartment_1_2] <=> iS2YpPpHmABm_1_2 [compartment_1_2]
   rate = k1_1015 * iS2YpPeHABm_1_2 - k2_1015 * iS2YpPpHmABm_1_2
   with k1_1015 = 3e+09, k2_1015 = 3e+08
1016. R166_1_2: S3YPeHABm_1_2 [compartment_1_2] <=> S3YPpHmABm_1_2 [compartment_1_2]
   rate = k1_1016 * S3YPeHABm_1_2 - k2_1016 * S3YPpHmABm_1_2
   with k1_1016 = 3e+09, k2_1016 = 3e+08
1017. R167_1_2: S3YpPeHABm_1_2 [compartment_1_2] <=> S3YpPpHmABm_1_2 [compartment_1_2]
   rate = k1_1017 * S3YpPeHABm_1_2 - k2_1017 * S3YpPpHmABm_1_2
   with k1_1017 = 3e+09, k2_1017 = 3e+08
1018. R168_1_2: iS3YpPeHABm_1_2 [compartment_1_2] <=> iS3YpPpHmABm_1_2 [compartment_1_2]
   rate = k1_1018 * iS3YpPeHABm_1_2 - k2_1018 * iS3YpPpHmABm_1_2
   with k1_1018 = 3e+09, k2_1018 = 3e+08
1019. R169_1_2: S0YPeHABmm_1_2 [compartment_1_2] <=> S0YPpHmABmm_1_2 [compartment_1_2]
   rate = k1_1019 * S0YPeHABmm_1_2 - k2_1019 * S0YPpHmABmm_1_2
   with k1_1019 = 3e+09, k2_1019 = 3e+08
1020. R170_1_2: S0YpPeHABmm_1_2 [compartment_1_2] <=> S0YpPpHmABmm_1_2 [compartment_1_2]
   rate = k1_1020 * S0YpPeHABmm_1_2 - k2_1020 * S0YpPpHmABmm_1_2
   with k1_1020 = 3e+09, k2_1020 = 3e+08
1021. R171_1_2: iS0YpPeHABmm_1_2 [compartment_1_2] <=> iS0YpPpHmABmm_1_2 [compartment_1_2]
   rate = k1_1021 * iS0YpPeHABmm_1_2 - k2_1021 * iS0YpPpHmABmm_1_2
   with k1_1021 = 3e+09, k2_1021 = 3e+08
1022. R172_1_2: S1YPeHABmm_1_2 [compartment_1_2] <=> S1YPpHmABmm_1_2 [compartment_1_2]
   rate = k1_1022 * S1YPeHABmm_1_2 - k2_1022 * S1YPpHmABmm_1_2
   with k1_1022 = 3e+09, k2_1022 = 3e+08
1023. R173_1_2: S1YpPeHABmm_1_2 [compartment_1_2] <=> S1YpPpHmABmm_1_2 [compartment_1_2]
   rate = k1_1023 * S1YpPeHABmm_1_2 - k2_1023 * S1YpPpHmABmm_1_2
   with k1_1023 = 3e+09, k2_1023 = 3e+08
1024. R174_1_2: iS1YpPeHABmm_1_2 [compartment_1_2] <=> iS1YpPpHmABmm_1_2 [compartment_1_2]
   rate = k1_1024 * iS1YpPeHABmm_1_2 - k2_1024 * iS1YpPpHmABmm_1_2
   with k1_1024 = 3e+09, k2_1024 = 3e+08
1025. R175_1_2: S2YPeHABmm_1_2 [compartment_1_2] <=> S2YPpHmABmm_1_2 [compartment_1_2]
   rate = k1_1025 * S2YPeHABmm_1_2 - k2_1025 * S2YPpHmABmm_1_2
   with k1_1025 = 3e+09, k2_1025 = 3e+08
1026. R176_1_2: S2YpPeHABmm_1_2 [compartment_1_2] <=> S2YpPpHmABmm_1_2 [compartment_1_2]
   rate = k1_1026 * S2YpPeHABmm_1_2 - k2_1026 * S2YpPpHmABmm_1_2
   with k1_1026 = 3e+09, k2_1026 = 3e+08
1027. R177_1_2: iS2YpPeHABmm_1_2 [compartment_1_2] <=> iS2YpPpHmABmm_1_2 [compartment_1_2]
   rate = k1_1027 * iS2YpPeHABmm_1_2 - k2_1027 * iS2YpPpHmABmm_1_2
   with k1_1027 = 3e+09, k2_1027 = 3e+08
1028. R178_1_2: S3YPeHABmm_1_2 [compartment_1_2] <=> S3YPpHmABmm_1_2 [compartment_1_2]
   rate = k1_1028 * S3YPeHABmm_1_2 - k2_1028 * S3YPpHmABmm_1_2
   with k1_1028 = 3e+09, k2_1028 = 3e+08
1029. R179_1_2: S3YpPeHABmm_1_2 [compartment_1_2] <=> S3YpPpHmABmm_1_2 [compartment_1_2]
   rate = k1_1029 * S3YpPeHABmm_1_2 - k2_1029 * S3YpPpHmABmm_1_2
   with k1_1029 = 3e+09, k2_1029 = 3e+08
1030. R180_1_2: iS3YpPeHABmm_1_2 [compartment_1_2] <=> iS3YpPpHmABmm_1_2 [compartment_1_2]
   rate = k1_1030 * iS3YpPeHABmm_1_2 - k2_1030 * iS3YpPpHmABmm_1_2
   with k1_1030 = 3e+09, k2_1030 = 3e+08
1031. R181_1_2: S0YPeHAmB_1_2 [compartment_1_2] <=> S0YPpHmAmB_1_2 [compartment_1_2]
   rate = k1_1031 * S0YPeHAmB_1_2 - k2_1031 * S0YPpHmAmB_1_2
   with k1_1031 = 4.8e+08, k2_1031 = 3.4e+08
1032. R182_1_2: S0YpPeHAmB_1_2 [compartment_1_2] <=> S0YpPpHmAmB_1_2 [compartment_1_2]
   rate = k1_1032 * S0YpPeHAmB_1_2 - k2_1032 * S0YpPpHmAmB_1_2
   with k1_1032 = 4.8e+08, k2_1032 = 3.4e+08
1033. R183_1_2: iS0YpPeHAmB_1_2 [compartment_1_2] <=> iS0YpPpHmAmB_1_2 [compartment_1_2]
   rate = k1_1033 * iS0YpPeHAmB_1_2 - k2_1033 * iS0YpPpHmAmB_1_2
   with k1_1033 = 4.8e+08, k2_1033 = 3.4e+08
1034. R184_1_2: S1YPeHAmB_1_2 [compartment_1_2] <=> S1YPpHmAmB_1_2 [compartment_1_2]
   rate = k1_1034 * S1YPeHAmB_1_2 - k2_1034 * S1YPpHmAmB_1_2
   with k1_1034 = 4.8e+08, k2_1034 = 3.4e+08
1035. R185_1_2: S1YpPeHAmB_1_2 [compartment_1_2] <=> S1YpPpHmAmB_1_2 [compartment_1_2]
   rate = k1_1035 * S1YpPeHAmB_1_2 - k2_1035 * S1YpPpHmAmB_1_2
   with k1_1035 = 4.8e+08, k2_1035 = 3.4e+08
1036. R186_1_2: iS1YpPeHAmB_1_2 [compartment_1_2] <=> iS1YpPpHmAmB_1_2 [compartment_1_2]
   rate = k1_1036 * iS1YpPeHAmB_1_2 - k2_1036 * iS1YpPpHmAmB_1_2
   with k1_1036 = 4.8e+08, k2_1036 = 3.4e+08
1037. R187_1_2: S2YPeHAmB_1_2 [compartment_1_2] <=> S2YPpHmAmB_1_2 [compartment_1_2]
   rate = k1_1037 * S2YPeHAmB_1_2 - k2_1037 * S2YPpHmAmB_1_2
   with k1_1037 = 4.8e+08, k2_1037 = 3.4e+08
1038. R188_1_2: S2YpPeHAmB_1_2 [compartment_1_2] <=> S2YpPpHmAmB_1_2 [compartment_1_2]
   rate = k1_1038 * S2YpPeHAmB_1_2 - k2_1038 * S2YpPpHmAmB_1_2
   with k1_1038 = 4.8e+08, k2_1038 = 3.4e+08
1039. R189_1_2: iS2YpPeHAmB_1_2 [compartment_1_2] <=> iS2YpPpHmAmB_1_2 [compartment_1_2]
   rate = k1_1039 * iS2YpPeHAmB_1_2 - k2_1039 * iS2YpPpHmAmB_1_2
   with k1_1039 = 4.8e+08, k2_1039 = 3.4e+08
1040. R190_1_2: S3YPeHAmB_1_2 [compartment_1_2] <=> S3YPpHmAmB_1_2 [compartment_1_2]
   rate = k1_1040 * S3YPeHAmB_1_2 - k2_1040 * S3YPpHmAmB_1_2
   with k1_1040 = 4.8e+08, k2_1040 = 3.4e+08
1041. R191_1_2: S3YpPeHAmB_1_2 [compartment_1_2] <=> S3YpPpHmAmB_1_2 [compartment_1_2]
   rate = k1_1041 * S3YpPeHAmB_1_2 - k2_1041 * S3YpPpHmAmB_1_2
   with k1_1041 = 4.8e+08, k2_1041 = 3.4e+08
1042. R192_1_2: iS3YpPeHAmB_1_2 [compartment_1_2] <=> iS3YpPpHmAmB_1_2 [compartment_1_2]
   rate = k1_1042 * iS3YpPeHAmB_1_2 - k2_1042 * iS3YpPpHmAmB_1_2
   with k1_1042 = 4.8e+08, k2_1042 = 3.4e+08
1043. R193_1_2: S0YPeHAmBm_1_2 [compartment_1_2] <=> S0YPpHmAmBm_1_2 [compartment_1_2]
   rate = k1_1043 * S0YPeHAmBm_1_2 - k2_1043 * S0YPpHmAmBm_1_2
   with k1_1043 = 4.8e+08, k2_1043 = 3.4e+08
1044. R194_1_2: S0YpPeHAmBm_1_2 [compartment_1_2] <=> S0YpPpHmAmBm_1_2 [compartment_1_2]
   rate = k1_1044 * S0YpPeHAmBm_1_2 - k2_1044 * S0YpPpHmAmBm_1_2
   with k1_1044 = 4.8e+08, k2_1044 = 3.4e+08
1045. R195_1_2: iS0YpPeHAmBm_1_2 [compartment_1_2] <=> iS0YpPpHmAmBm_1_2 [compartment_1_2]
   rate = k1_1045 * iS0YpPeHAmBm_1_2 - k2_1045 * iS0YpPpHmAmBm_1_2
   with k1_1045 = 4.8e+08, k2_1045 = 3.4e+08
1046. R196_1_2: S1YPeHAmBm_1_2 [compartment_1_2] <=> S1YPpHmAmBm_1_2 [compartment_1_2]
   rate = k1_1046 * S1YPeHAmBm_1_2 - k2_1046 * S1YPpHmAmBm_1_2
   with k1_1046 = 4.8e+08, k2_1046 = 3.4e+08
1047. R197_1_2: S1YpPeHAmBm_1_2 [compartment_1_2] <=> S1YpPpHmAmBm_1_2 [compartment_1_2]
   rate = k1_1047 * S1YpPeHAmBm_1_2 - k2_1047 * S1YpPpHmAmBm_1_2
   with k1_1047 = 4.8e+08, k2_1047 = 3.4e+08
1048. R198_1_2: iS1YpPeHAmBm_1_2 [compartment_1_2] <=> iS1YpPpHmAmBm_1_2 [compartment_1_2]
   rate = k1_1048 * iS1YpPeHAmBm_1_2 - k2_1048 * iS1YpPpHmAmBm_1_2
   with k1_1048 = 4.8e+08, k2_1048 = 3.4e+08
1049. R199_1_2: S2YPeHAmBm_1_2 [compartment_1_2] <=> S2YPpHmAmBm_1_2 [compartment_1_2]
   rate = k1_1049 * S2YPeHAmBm_1_2 - k2_1049 * S2YPpHmAmBm_1_2
   with k1_1049 = 4.8e+08, k2_1049 = 3.4e+08
1050. R200_1_2: S2YpPeHAmBm_1_2 [compartment_1_2] <=> S2YpPpHmAmBm_1_2 [compartment_1_2]
   rate = k1_1050 * S2YpPeHAmBm_1_2 - k2_1050 * S2YpPpHmAmBm_1_2
   with k1_1050 = 4.8e+08, k2_1050 = 3.4e+08
1051. R201_1_2: iS2YpPeHAmBm_1_2 [compartment_1_2] <=> iS2YpPpHmAmBm_1_2 [compartment_1_2]
   rate = k1_1051 * iS2YpPeHAmBm_1_2 - k2_1051 * iS2YpPpHmAmBm_1_2
   with k1_1051 = 4.8e+08, k2_1051 = 3.4e+08
1052. R202_1_2: S3YPeHAmBm_1_2 [compartment_1_2] <=> S3YPpHmAmBm_1_2 [compartment_1_2]
   rate = k1_1052 * S3YPeHAmBm_1_2 - k2_1052 * S3YPpHmAmBm_1_2
   with k1_1052 = 4.8e+08, k2_1052 = 3.4e+08
1053. R203_1_2: S3YpPeHAmBm_1_2 [compartment_1_2] <=> S3YpPpHmAmBm_1_2 [compartment_1_2]
   rate = k1_1053 * S3YpPeHAmBm_1_2 - k2_1053 * S3YpPpHmAmBm_1_2
   with k1_1053 = 4.8e+08, k2_1053 = 3.4e+08
1054. R204_1_2: iS3YpPeHAmBm_1_2 [compartment_1_2] <=> iS3YpPpHmAmBm_1_2 [compartment_1_2]
   rate = k1_1054 * iS3YpPeHAmBm_1_2 - k2_1054 * iS3YpPpHmAmBm_1_2
   with k1_1054 = 4.8e+08, k2_1054 = 3.4e+08
1055. R205_1_2: S0YPeHAmBmm_1_2 [compartment_1_2] <=> S0YPpHmAmBmm_1_2 [compartment_1_2]
   rate = k1_1055 * S0YPeHAmBmm_1_2 - k2_1055 * S0YPpHmAmBmm_1_2
   with k1_1055 = 4.8e+08, k2_1055 = 3.4e+08
1056. R206_1_2: S0YpPeHAmBmm_1_2 [compartment_1_2] <=> S0YpPpHmAmBmm_1_2 [compartment_1_2]
   rate = k1_1056 * S0YpPeHAmBmm_1_2 - k2_1056 * S0YpPpHmAmBmm_1_2
   with k1_1056 = 4.8e+08, k2_1056 = 3.4e+08
1057. R207_1_2: iS0YpPeHAmBmm_1_2 [compartment_1_2] <=> iS0YpPpHmAmBmm_1_2 [compartment_1_2]
   rate = k1_1057 * iS0YpPeHAmBmm_1_2 - k2_1057 * iS0YpPpHmAmBmm_1_2
   with k1_1057 = 4.8e+08, k2_1057 = 3.4e+08
1058. R208_1_2: S1YPeHAmBmm_1_2 [compartment_1_2] <=> S1YPpHmAmBmm_1_2 [compartment_1_2]
   rate = k1_1058 * S1YPeHAmBmm_1_2 - k2_1058 * S1YPpHmAmBmm_1_2
   with k1_1058 = 4.8e+08, k2_1058 = 3.4e+08
1059. R209_1_2: S1YpPeHAmBmm_1_2 [compartment_1_2] <=> S1YpPpHmAmBmm_1_2 [compartment_1_2]
   rate = k1_1059 * S1YpPeHAmBmm_1_2 - k2_1059 * S1YpPpHmAmBmm_1_2
   with k1_1059 = 4.8e+08, k2_1059 = 3.4e+08
1060. R210_1_2: iS1YpPeHAmBmm_1_2 [compartment_1_2] <=> iS1YpPpHmAmBmm_1_2 [compartment_1_2]
   rate = k1_1060 * iS1YpPeHAmBmm_1_2 - k2_1060 * iS1YpPpHmAmBmm_1_2
   with k1_1060 = 4.8e+08, k2_1060 = 3.4e+08
1061. R211_1_2: S2YPeHAmBmm_1_2 [compartment_1_2] <=> S2YPpHmAmBmm_1_2 [compartment_1_2]
   rate = k1_1061 * S2YPeHAmBmm_1_2 - k2_1061 * S2YPpHmAmBmm_1_2
   with k1_1061 = 4.8e+08, k2_1061 = 3.4e+08
1062. R212_1_2: S2YpPeHAmBmm_1_2 [compartment_1_2] <=> S2YpPpHmAmBmm_1_2 [compartment_1_2]
   rate = k1_1062 * S2YpPeHAmBmm_1_2 - k2_1062 * S2YpPpHmAmBmm_1_2
   with k1_1062 = 4.8e+08, k2_1062 = 3.4e+08
1063. R213_1_2: iS2YpPeHAmBmm_1_2 [compartment_1_2] <=> iS2YpPpHmAmBmm_1_2 [compartment_1_2]
   rate = k1_1063 * iS2YpPeHAmBmm_1_2 - k2_1063 * iS2YpPpHmAmBmm_1_2
   with k1_1063 = 4.8e+08, k2_1063 = 3.4e+08
1064. R214_1_2: S3YPeHAmBmm_1_2 [compartment_1_2] <=> S3YPpHmAmBmm_1_2 [compartment_1_2]
   rate = k1_1064 * S3YPeHAmBmm_1_2 - k2_1064 * S3YPpHmAmBmm_1_2
   with k1_1064 = 4.8e+08, k2_1064 = 3.4e+08
1065. R215_1_2: S3YpPeHAmBmm_1_2 [compartment_1_2] <=> S3YpPpHmAmBmm_1_2 [compartment_1_2]
   rate = k1_1065 * S3YpPeHAmBmm_1_2 - k2_1065 * S3YpPpHmAmBmm_1_2
   with k1_1065 = 4.8e+08, k2_1065 = 3.4e+08
1066. R216_1_2: iS3YpPeHAmBmm_1_2 [compartment_1_2] <=> iS3YpPpHmAmBmm_1_2 [compartment_1_2]
   rate = k1_1066 * iS3YpPeHAmBmm_1_2 - k2_1066 * iS3YpPpHmAmBmm_1_2
   with k1_1066 = 4.8e+08, k2_1066 = 3.4e+08
1067. R217_1_2: S0YPpHmAB_1_2 [compartment_1_2] <=> S0YPpHAmB_1_2 [compartment_1_2]
   rate = k1_1067 * S0YPpHmAB_1_2 - k2_1067 * S0YPpHAmB_1_2
   with k1_1067 = 2.3e+09, k2_1067 = 0
1068. R218_1_2: S0YpPpHmAB_1_2 [compartment_1_2] <=> S0YpPpHAmB_1_2 [compartment_1_2]
   rate = k1_1068 * S0YpPpHmAB_1_2 - k2_1068 * S0YpPpHAmB_1_2
   with k1_1068 = 2.3e+09, k2_1068 = 0
1069. R219_1_2: iS0YpPpHmAB_1_2 [compartment_1_2] <=> iS0YpPpHAmB_1_2 [compartment_1_2]
   rate = k1_1069 * iS0YpPpHmAB_1_2 - k2_1069 * iS0YpPpHAmB_1_2
   with k1_1069 = 2.3e+09, k2_1069 = 0
1070. R220_1_2: S1YPpHmAB_1_2 [compartment_1_2] <=> S1YPpHAmB_1_2 [compartment_1_2]
   rate = k1_1070 * S1YPpHmAB_1_2 - k2_1070 * S1YPpHAmB_1_2
   with k1_1070 = 2.3e+09, k2_1070 = 0
1071. R221_1_2: S1YpPpHmAB_1_2 [compartment_1_2] <=> S1YpPpHAmB_1_2 [compartment_1_2]
   rate = k1_1071 * S1YpPpHmAB_1_2 - k2_1071 * S1YpPpHAmB_1_2
   with k1_1071 = 2.3e+09, k2_1071 = 0
1072. R222_1_2: iS1YpPpHmAB_1_2 [compartment_1_2] <=> iS1YpPpHAmB_1_2 [compartment_1_2]
   rate = k1_1072 * iS1YpPpHmAB_1_2 - k2_1072 * iS1YpPpHAmB_1_2
   with k1_1072 = 2.3e+09, k2_1072 = 0
1073. R223_1_2: S2YPpHmAB_1_2 [compartment_1_2] <=> S2YPpHAmB_1_2 [compartment_1_2]
   rate = k1_1073 * S2YPpHmAB_1_2 - k2_1073 * S2YPpHAmB_1_2
   with k1_1073 = 2.3e+09, k2_1073 = 0
1074. R224_1_2: S2YpPpHmAB_1_2 [compartment_1_2] <=> S2YpPpHAmB_1_2 [compartment_1_2]
   rate = k1_1074 * S2YpPpHmAB_1_2 - k2_1074 * S2YpPpHAmB_1_2
   with k1_1074 = 2.3e+09, k2_1074 = 0
1075. R225_1_2: iS2YpPpHmAB_1_2 [compartment_1_2] <=> iS2YpPpHAmB_1_2 [compartment_1_2]
   rate = k1_1075 * iS2YpPpHmAB_1_2 - k2_1075 * iS2YpPpHAmB_1_2
   with k1_1075 = 2.3e+09, k2_1075 = 0
1076. R226_1_2: S3YPpHmAB_1_2 [compartment_1_2] <=> S3YPpHAmB_1_2 [compartment_1_2]
   rate = k1_1076 * S3YPpHmAB_1_2 - k2_1076 * S3YPpHAmB_1_2
   with k1_1076 = 2.3e+09, k2_1076 = 0
1077. R227_1_2: S3YpPpHmAB_1_2 [compartment_1_2] <=> S3YpPpHAmB_1_2 [compartment_1_2]
   rate = k1_1077 * S3YpPpHmAB_1_2 - k2_1077 * S3YpPpHAmB_1_2
   with k1_1077 = 2.3e+09, k2_1077 = 0
1078. R228_1_2: iS3YpPpHmAB_1_2 [compartment_1_2] <=> iS3YpPpHAmB_1_2 [compartment_1_2]
   rate = k1_1078 * iS3YpPpHmAB_1_2 - k2_1078 * iS3YpPpHAmB_1_2
   with k1_1078 = 2.3e+09, k2_1078 = 0
1079. R229_1_2: S0YPHmAB_1_2 [compartment_1_2] <=> S0YPHAmB_1_2 [compartment_1_2]
   rate = k1_1079 * S0YPHmAB_1_2 - k2_1079 * S0YPHAmB_1_2
   with k1_1079 = 2.3e+09, k2_1079 = 0
1080. R230_1_2: S0YpPHmAB_1_2 [compartment_1_2] <=> S0YpPHAmB_1_2 [compartment_1_2]
   rate = k1_1080 * S0YpPHmAB_1_2 - k2_1080 * S0YpPHAmB_1_2
   with k1_1080 = 2.3e+09, k2_1080 = 0
1081. R231_1_2: iS0YpPHmAB_1_2 [compartment_1_2] <=> iS0YpPHAmB_1_2 [compartment_1_2]
   rate = k1_1081 * iS0YpPHmAB_1_2 - k2_1081 * iS0YpPHAmB_1_2
   with k1_1081 = 2.3e+09, k2_1081 = 0
1082. R232_1_2: S1YPHmAB_1_2 [compartment_1_2] <=> S1YPHAmB_1_2 [compartment_1_2]
   rate = k1_1082 * S1YPHmAB_1_2 - k2_1082 * S1YPHAmB_1_2
   with k1_1082 = 2.3e+09, k2_1082 = 0
1083. R233_1_2: S1YpPHmAB_1_2 [compartment_1_2] <=> S1YpPHAmB_1_2 [compartment_1_2]
   rate = k1_1083 * S1YpPHmAB_1_2 - k2_1083 * S1YpPHAmB_1_2
   with k1_1083 = 2.3e+09, k2_1083 = 0
1084. R234_1_2: iS1YpPHmAB_1_2 [compartment_1_2] <=> iS1YpPHAmB_1_2 [compartment_1_2]
   rate = k1_1084 * iS1YpPHmAB_1_2 - k2_1084 * iS1YpPHAmB_1_2
   with k1_1084 = 2.3e+09, k2_1084 = 0
1085. R235_1_2: S2YPHmAB_1_2 [compartment_1_2] <=> S2YPHAmB_1_2 [compartment_1_2]
   rate = k1_1085 * S2YPHmAB_1_2 - k2_1085 * S2YPHAmB_1_2
   with k1_1085 = 2.3e+09, k2_1085 = 0
1086. R236_1_2: S2YpPHmAB_1_2 [compartment_1_2] <=> S2YpPHAmB_1_2 [compartment_1_2]
   rate = k1_1086 * S2YpPHmAB_1_2 - k2_1086 * S2YpPHAmB_1_2
   with k1_1086 = 2.3e+09, k2_1086 = 0
1087. R237_1_2: iS2YpPHmAB_1_2 [compartment_1_2] <=> iS2YpPHAmB_1_2 [compartment_1_2]
   rate = k1_1087 * iS2YpPHmAB_1_2 - k2_1087 * iS2YpPHAmB_1_2
   with k1_1087 = 2.3e+09, k2_1087 = 0
1088. R238_1_2: S3YPHmAB_1_2 [compartment_1_2] <=> S3YPHAmB_1_2 [compartment_1_2]
   rate = k1_1088 * S3YPHmAB_1_2 - k2_1088 * S3YPHAmB_1_2
   with k1_1088 = 2.3e+09, k2_1088 = 0
1089. R239_1_2: S3YpPHmAB_1_2 [compartment_1_2] <=> S3YpPHAmB_1_2 [compartment_1_2]
   rate = k1_1089 * S3YpPHmAB_1_2 - k2_1089 * S3YpPHAmB_1_2
   with k1_1089 = 2.3e+09, k2_1089 = 0
1090. R240_1_2: iS3YpPHmAB_1_2 [compartment_1_2] <=> iS3YpPHAmB_1_2 [compartment_1_2]
   rate = k1_1090 * iS3YpPHmAB_1_2 - k2_1090 * iS3YpPHAmB_1_2
   with k1_1090 = 2.3e+09, k2_1090 = 0
1091. R241_1_2: S0YPeHmAB_1_2 [compartment_1_2] <=> S0YPeHAmB_1_2 [compartment_1_2]
   rate = k1_1091 * S0YPeHmAB_1_2 - k2_1091 * S0YPeHAmB_1_2
   with k1_1091 = 2.3e+09, k2_1091 = 0
1092. R242_1_2: S0YpPeHmAB_1_2 [compartment_1_2] <=> S0YpPeHAmB_1_2 [compartment_1_2]
   rate = k1_1092 * S0YpPeHmAB_1_2 - k2_1092 * S0YpPeHAmB_1_2
   with k1_1092 = 2.3e+09, k2_1092 = 0
1093. R243_1_2: iS0YpPeHmAB_1_2 [compartment_1_2] <=> iS0YpPeHAmB_1_2 [compartment_1_2]
   rate = k1_1093 * iS0YpPeHmAB_1_2 - k2_1093 * iS0YpPeHAmB_1_2
   with k1_1093 = 2.3e+09, k2_1093 = 0
1094. R244_1_2: S1YPeHmAB_1_2 [compartment_1_2] <=> S1YPeHAmB_1_2 [compartment_1_2]
   rate = k1_1094 * S1YPeHmAB_1_2 - k2_1094 * S1YPeHAmB_1_2
   with k1_1094 = 2.3e+09, k2_1094 = 0
1095. R245_1_2: S1YpPeHmAB_1_2 [compartment_1_2] <=> S1YpPeHAmB_1_2 [compartment_1_2]
   rate = k1_1095 * S1YpPeHmAB_1_2 - k2_1095 * S1YpPeHAmB_1_2
   with k1_1095 = 2.3e+09, k2_1095 = 0
1096. R246_1_2: iS1YpPeHmAB_1_2 [compartment_1_2] <=> iS1YpPeHAmB_1_2 [compartment_1_2]
   rate = k1_1096 * iS1YpPeHmAB_1_2 - k2_1096 * iS1YpPeHAmB_1_2
   with k1_1096 = 2.3e+09, k2_1096 = 0
1097. R247_1_2: S2YPeHmAB_1_2 [compartment_1_2] <=> S2YPeHAmB_1_2 [compartment_1_2]
   rate = k1_1097 * S2YPeHmAB_1_2 - k2_1097 * S2YPeHAmB_1_2
   with k1_1097 = 2.3e+09, k2_1097 = 0
1098. R248_1_2: S2YpPeHmAB_1_2 [compartment_1_2] <=> S2YpPeHAmB_1_2 [compartment_1_2]
   rate = k1_1098 * S2YpPeHmAB_1_2 - k2_1098 * S2YpPeHAmB_1_2
   with k1_1098 = 2.3e+09, k2_1098 = 0
1099. R249_1_2: iS2YpPeHmAB_1_2 [compartment_1_2] <=> iS2YpPeHAmB_1_2 [compartment_1_2]
   rate = k1_1099 * iS2YpPeHmAB_1_2 - k2_1099 * iS2YpPeHAmB_1_2
   with k1_1099 = 2.3e+09, k2_1099 = 0
1100. R250_1_2: S3YPeHmAB_1_2 [compartment_1_2] <=> S3YPeHAmB_1_2 [compartment_1_2]
   rate = k1_1100 * S3YPeHmAB_1_2 - k2_1100 * S3YPeHAmB_1_2
   with k1_1100 = 2.3e+09, k2_1100 = 0
1101. R251_1_2: S3YpPeHmAB_1_2 [compartment_1_2] <=> S3YpPeHAmB_1_2 [compartment_1_2]
   rate = k1_1101 * S3YpPeHmAB_1_2 - k2_1101 * S3YpPeHAmB_1_2
   with k1_1101 = 2.3e+09, k2_1101 = 0
1102. R252_1_2: iS3YpPeHmAB_1_2 [compartment_1_2] <=> iS3YpPeHAmB_1_2 [compartment_1_2]
   rate = k1_1102 * iS3YpPeHmAB_1_2 - k2_1102 * iS3YpPeHAmB_1_2
   with k1_1102 = 2.3e+09, k2_1102 = 0
1103. R253_1_2: S0YPpHmABm_1_2 [compartment_1_2] <=> S0YPpHAmBm_1_2 [compartment_1_2]
   rate = k1_1103 * S0YPpHmABm_1_2 - k2_1103 * S0YPpHAmBm_1_2
   with k1_1103 = 2.3e+09, k2_1103 = 0
1104. R254_1_2: S0YpPpHmABm_1_2 [compartment_1_2] <=> S0YpPpHAmBm_1_2 [compartment_1_2]
   rate = k1_1104 * S0YpPpHmABm_1_2 - k2_1104 * S0YpPpHAmBm_1_2
   with k1_1104 = 2.3e+09, k2_1104 = 0
1105. R255_1_2: iS0YpPpHmABm_1_2 [compartment_1_2] <=> iS0YpPpHAmBm_1_2 [compartment_1_2]
   rate = k1_1105 * iS0YpPpHmABm_1_2 - k2_1105 * iS0YpPpHAmBm_1_2
   with k1_1105 = 2.3e+09, k2_1105 = 0
1106. R256_1_2: S1YPpHmABm_1_2 [compartment_1_2] <=> S1YPpHAmBm_1_2 [compartment_1_2]
   rate = k1_1106 * S1YPpHmABm_1_2 - k2_1106 * S1YPpHAmBm_1_2
   with k1_1106 = 2.3e+09, k2_1106 = 0
1107. R257_1_2: S1YpPpHmABm_1_2 [compartment_1_2] <=> S1YpPpHAmBm_1_2 [compartment_1_2]
   rate = k1_1107 * S1YpPpHmABm_1_2 - k2_1107 * S1YpPpHAmBm_1_2
   with k1_1107 = 2.3e+09, k2_1107 = 0
1108. R258_1_2: iS1YpPpHmABm_1_2 [compartment_1_2] <=> iS1YpPpHAmBm_1_2 [compartment_1_2]
   rate = k1_1108 * iS1YpPpHmABm_1_2 - k2_1108 * iS1YpPpHAmBm_1_2
   with k1_1108 = 2.3e+09, k2_1108 = 0
1109. R259_1_2: S2YPpHmABm_1_2 [compartment_1_2] <=> S2YPpHAmBm_1_2 [compartment_1_2]
   rate = k1_1109 * S2YPpHmABm_1_2 - k2_1109 * S2YPpHAmBm_1_2
   with k1_1109 = 2.3e+09, k2_1109 = 0
1110. R260_1_2: S2YpPpHmABm_1_2 [compartment_1_2] <=> S2YpPpHAmBm_1_2 [compartment_1_2]
   rate = k1_1110 * S2YpPpHmABm_1_2 - k2_1110 * S2YpPpHAmBm_1_2
   with k1_1110 = 2.3e+09, k2_1110 = 0
1111. R261_1_2: iS2YpPpHmABm_1_2 [compartment_1_2] <=> iS2YpPpHAmBm_1_2 [compartment_1_2]
   rate = k1_1111 * iS2YpPpHmABm_1_2 - k2_1111 * iS2YpPpHAmBm_1_2
   with k1_1111 = 2.3e+09, k2_1111 = 0
1112. R262_1_2: S3YPpHmABm_1_2 [compartment_1_2] <=> S3YPpHAmBm_1_2 [compartment_1_2]
   rate = k1_1112 * S3YPpHmABm_1_2 - k2_1112 * S3YPpHAmBm_1_2
   with k1_1112 = 2.3e+09, k2_1112 = 0
1113. R263_1_2: S3YpPpHmABm_1_2 [compartment_1_2] <=> S3YpPpHAmBm_1_2 [compartment_1_2]
   rate = k1_1113 * S3YpPpHmABm_1_2 - k2_1113 * S3YpPpHAmBm_1_2
   with k1_1113 = 2.3e+09, k2_1113 = 0
1114. R264_1_2: iS3YpPpHmABm_1_2 [compartment_1_2] <=> iS3YpPpHAmBm_1_2 [compartment_1_2]
   rate = k1_1114 * iS3YpPpHmABm_1_2 - k2_1114 * iS3YpPpHAmBm_1_2
   with k1_1114 = 2.3e+09, k2_1114 = 0
1115. R265_1_2: S0YPHmABm_1_2 [compartment_1_2] <=> S0YPHAmBm_1_2 [compartment_1_2]
   rate = k1_1115 * S0YPHmABm_1_2 - k2_1115 * S0YPHAmBm_1_2
   with k1_1115 = 2.3e+09, k2_1115 = 0
1116. R266_1_2: S0YpPHmABm_1_2 [compartment_1_2] <=> S0YpPHAmBm_1_2 [compartment_1_2]
   rate = k1_1116 * S0YpPHmABm_1_2 - k2_1116 * S0YpPHAmBm_1_2
   with k1_1116 = 2.3e+09, k2_1116 = 0
1117. R267_1_2: iS0YpPHmABm_1_2 [compartment_1_2] <=> iS0YpPHAmBm_1_2 [compartment_1_2]
   rate = k1_1117 * iS0YpPHmABm_1_2 - k2_1117 * iS0YpPHAmBm_1_2
   with k1_1117 = 2.3e+09, k2_1117 = 0
1118. R268_1_2: S1YPHmABm_1_2 [compartment_1_2] <=> S1YPHAmBm_1_2 [compartment_1_2]
   rate = k1_1118 * S1YPHmABm_1_2 - k2_1118 * S1YPHAmBm_1_2
   with k1_1118 = 2.3e+09, k2_1118 = 0
1119. R269_1_2: S1YpPHmABm_1_2 [compartment_1_2] <=> S1YpPHAmBm_1_2 [compartment_1_2]
   rate = k1_1119 * S1YpPHmABm_1_2 - k2_1119 * S1YpPHAmBm_1_2
   with k1_1119 = 2.3e+09, k2_1119 = 0
1120. R270_1_2: iS1YpPHmABm_1_2 [compartment_1_2] <=> iS1YpPHAmBm_1_2 [compartment_1_2]
   rate = k1_1120 * iS1YpPHmABm_1_2 - k2_1120 * iS1YpPHAmBm_1_2
   with k1_1120 = 2.3e+09, k2_1120 = 0
1121. R271_1_2: S2YPHmABm_1_2 [compartment_1_2] <=> S2YPHAmBm_1_2 [compartment_1_2]
   rate = k1_1121 * S2YPHmABm_1_2 - k2_1121 * S2YPHAmBm_1_2
   with k1_1121 = 2.3e+09, k2_1121 = 0
1122. R272_1_2: S2YpPHmABm_1_2 [compartment_1_2] <=> S2YpPHAmBm_1_2 [compartment_1_2]
   rate = k1_1122 * S2YpPHmABm_1_2 - k2_1122 * S2YpPHAmBm_1_2
   with k1_1122 = 2.3e+09, k2_1122 = 0
1123. R273_1_2: iS2YpPHmABm_1_2 [compartment_1_2] <=> iS2YpPHAmBm_1_2 [compartment_1_2]
   rate = k1_1123 * iS2YpPHmABm_1_2 - k2_1123 * iS2YpPHAmBm_1_2
   with k1_1123 = 2.3e+09, k2_1123 = 0
1124. R274_1_2: S3YPHmABm_1_2 [compartment_1_2] <=> S3YPHAmBm_1_2 [compartment_1_2]
   rate = k1_1124 * S3YPHmABm_1_2 - k2_1124 * S3YPHAmBm_1_2
   with k1_1124 = 2.3e+09, k2_1124 = 0
1125. R275_1_2: S3YpPHmABm_1_2 [compartment_1_2] <=> S3YpPHAmBm_1_2 [compartment_1_2]
   rate = k1_1125 * S3YpPHmABm_1_2 - k2_1125 * S3YpPHAmBm_1_2
   with k1_1125 = 2.3e+09, k2_1125 = 0
1126. R276_1_2: iS3YpPHmABm_1_2 [compartment_1_2] <=> iS3YpPHAmBm_1_2 [compartment_1_2]
   rate = k1_1126 * iS3YpPHmABm_1_2 - k2_1126 * iS3YpPHAmBm_1_2
   with k1_1126 = 2.3e+09, k2_1126 = 0
1127. R277_1_2: S0YPeHmABm_1_2 [compartment_1_2] <=> S0YPeHAmBm_1_2 [compartment_1_2]
   rate = k1_1127 * S0YPeHmABm_1_2 - k2_1127 * S0YPeHAmBm_1_2
   with k1_1127 = 2.3e+09, k2_1127 = 0
1128. R278_1_2: S0YpPeHmABm_1_2 [compartment_1_2] <=> S0YpPeHAmBm_1_2 [compartment_1_2]
   rate = k1_1128 * S0YpPeHmABm_1_2 - k2_1128 * S0YpPeHAmBm_1_2
   with k1_1128 = 2.3e+09, k2_1128 = 0
1129. R279_1_2: iS0YpPeHmABm_1_2 [compartment_1_2] <=> iS0YpPeHAmBm_1_2 [compartment_1_2]
   rate = k1_1129 * iS0YpPeHmABm_1_2 - k2_1129 * iS0YpPeHAmBm_1_2
   with k1_1129 = 2.3e+09, k2_1129 = 0
1130. R280_1_2: S1YPeHmABm_1_2 [compartment_1_2] <=> S1YPeHAmBm_1_2 [compartment_1_2]
   rate = k1_1130 * S1YPeHmABm_1_2 - k2_1130 * S1YPeHAmBm_1_2
   with k1_1130 = 2.3e+09, k2_1130 = 0
1131. R281_1_2: S1YpPeHmABm_1_2 [compartment_1_2] <=> S1YpPeHAmBm_1_2 [compartment_1_2]
   rate = k1_1131 * S1YpPeHmABm_1_2 - k2_1131 * S1YpPeHAmBm_1_2
   with k1_1131 = 2.3e+09, k2_1131 = 0
1132. R282_1_2: iS1YpPeHmABm_1_2 [compartment_1_2] <=> iS1YpPeHAmBm_1_2 [compartment_1_2]
   rate = k1_1132 * iS1YpPeHmABm_1_2 - k2_1132 * iS1YpPeHAmBm_1_2
   with k1_1132 = 2.3e+09, k2_1132 = 0
1133. R283_1_2: S2YPeHmABm_1_2 [compartment_1_2] <=> S2YPeHAmBm_1_2 [compartment_1_2]
   rate = k1_1133 * S2YPeHmABm_1_2 - k2_1133 * S2YPeHAmBm_1_2
   with k1_1133 = 2.3e+09, k2_1133 = 0
1134. R284_1_2: S2YpPeHmABm_1_2 [compartment_1_2] <=> S2YpPeHAmBm_1_2 [compartment_1_2]
   rate = k1_1134 * S2YpPeHmABm_1_2 - k2_1134 * S2YpPeHAmBm_1_2
   with k1_1134 = 2.3e+09, k2_1134 = 0
1135. R285_1_2: iS2YpPeHmABm_1_2 [compartment_1_2] <=> iS2YpPeHAmBm_1_2 [compartment_1_2]
   rate = k1_1135 * iS2YpPeHmABm_1_2 - k2_1135 * iS2YpPeHAmBm_1_2
   with k1_1135 = 2.3e+09, k2_1135 = 0
1136. R286_1_2: S3YPeHmABm_1_2 [compartment_1_2] <=> S3YPeHAmBm_1_2 [compartment_1_2]
   rate = k1_1136 * S3YPeHmABm_1_2 - k2_1136 * S3YPeHAmBm_1_2
   with k1_1136 = 2.3e+09, k2_1136 = 0
1137. R287_1_2: S3YpPeHmABm_1_2 [compartment_1_2] <=> S3YpPeHAmBm_1_2 [compartment_1_2]
   rate = k1_1137 * S3YpPeHmABm_1_2 - k2_1137 * S3YpPeHAmBm_1_2
   with k1_1137 = 2.3e+09, k2_1137 = 0
1138. R288_1_2: iS3YpPeHmABm_1_2 [compartment_1_2] <=> iS3YpPeHAmBm_1_2 [compartment_1_2]
   rate = k1_1138 * iS3YpPeHmABm_1_2 - k2_1138 * iS3YpPeHAmBm_1_2
   with k1_1138 = 2.3e+09, k2_1138 = 0